Plant epigenetic defense against RNA viruses and viral counter strategies
Epigenetic and Epitranscriptomic Antiviral Responses in Plants for Disease Management. Islam Hamim, et al. Viruses. 2026 Jan;18(1). PMC12846519, F6

Schematic representation of plant epigenetic defense against RNA viruses and viral counter strategies. (A) m6A writers catalyze the addition of a methyl group to adenosine residues on viral or host mRNAs, creating an m6A mark. m6A readers recognize this modification, leading to targeted RNA degradation and suppression of viral replication. (B) m6A erasers remove methyl groups from mRNAs, allowing translation and replication of viral RNAs, production of viral proteins, and successful infection of plant cells. (C) RNA interference pathway: single-stranded viral RNA (ssRNA) is converted into double-stranded RNA (dsRNA), which is processed by Dicer-like (DCL) enzymes into small interfering RNAs (siRNAs). siRNAs are loaded into the RNA-induced silencing complex (RISC), where the guide strand is selected to recognize complementary viral mRNAs, resulting in cleavage, degradation, and epigenetic gene silencing

Text mining of the figure suggests these Homo sapiens genes: ECT2
